Pathway: L-arginine biosynthesis
Organism: Gracilaria tenuistipitata var. liui (Red alga)

Class: Amino-acid biosynthesis

Sub-pathway: N(2)-acetyl-L-ornithine from L-glutamate
Step 2 of 4: Acetylglutamate kinase, gene argB (Grc000064), UniProt Q6B8Z0, EC 2.7.2.8
  N-acetyl-L-glutamate + ATP = N-acetyl-L-glutamyl 5-phosphate + ADP [RHEA:14629]
  Location: Plastid, chloroplast
  Function: Catalyzes the ATP-dependent phosphorylation of N-acetyl-L-glutamate.
  Evidence for the pathway: by sequence model

Sub-pathway: carbamoyl phosphate from bicarbonate
Step 1 of 1: Carbamoyl phosphate synthase small chain, gene carA (Grc000013), UniProt Q6B940, EC 6.3.5.5
  hydrogencarbonate + L-glutamine + 2 ATP + H2O = carbamoyl phosphate + L-glutamate + 2 ADP + phosphate + 2 H(+) [RHEA:18633]
  L-glutamine + H2O = L-glutamate + NH4(+) [RHEA:15889]
  Location: Plastid, chloroplast
  Evidence for the pathway: by sequence model
